Biosynthesis of Brefeldin A in Dactylonectria  alcacerensis  CT-6

Organism: Dactylonectria  alcacerensis  CT-6 (NCBI taxon 1079268)
Biosynthetic class: PKS, Type I
Locus: JAPMUZ000000000.1, positions 220720-268510. Evidence linking the locus to the compound: Correlation of genomic and metabolomic data [doi:10.3390/microorganisms11040968]
Annotation: completeness complete, quality high, entry retired (validation failed).

Compounds
- Brefeldin A: C16H24O4, 280.1675 Da; SMILES C[C@H]1CCCC=C[C@@H]2C[C@@H](C[C@H]2[C@@H](/C=C/C(=O)O1)O)O; structure evidence: NMR [doi:10.3390/microorganisms11040968]; Mass spectrometry [doi:10.3390/microorganisms11040968]; database ids npatlas:NPA004530

References: doi:10.3390/microorganisms11040968